Ortholog: ergosteryl-3beta-O-L-aspartate hydrolase
KEGG ortholog K24279
Symbol: ERDH
EC: 3.1.1.121

Functional classification
  KEGG Orthology (KO) > Brite Hierarchies > Protein families: genetic information processing > Transfer RNA biogenesis
  Enzymes > 3. Hydrolases > 3.1  Acting on ester bonds > 3.1.1  Carboxylic-ester hydrolases > 3.1.1.121  ergosteryl-3beta-O-L-aspartate hydrolase
  Transfer RNA biogenesis > Eukaryotic type > Aminoacyl-tRNA synthetases (AARSs) > AARS associated factors

Cross-references
  COG: COG0657

References
  Yakobov N et al. RNA-dependent sterol aspartylation in fungi. Proc Natl Acad Sci U S A 117:14948-14957 (2020) PMID:32541034
